1,2-bis(2-aminophenoxy)ethane-N,N,N',N'-tetraacetic acid
Homo sapiens, Comparative Toxicogenomics Database, MeSH C025603

1,2-bis(2-aminophenoxy)ethane-N,N,N',N'-tetraacetic acid results in increased expression of protein:
- ATF6, ATF6B, CAPN2, CASP12, CASP4, DDIT3, EIF2AK3 (PMID 28181380)

1,2-bis(2-aminophenoxy)ethane-N,N,N',N'-tetraacetic acid results in decreased phosphorylation of protein:
- CREB1 (PMID 21443188)
- RPS6KB1 (PMID 16183647)

1,2-bis(2-aminophenoxy)ethane-N,N,N',N'-tetraacetic acid affects the localization of protein:
- NFE2L2 (PMID 21443188)

1,2-bis(2-aminophenoxy)ethane-N,N,N',N'-tetraacetic acid results in decreased degradation of protein:
- XIAP (PMID 16223472)

Interactions in context:
- 1,2-bis(2-aminophenoxy)ethane-N,N,N',N'-tetraacetic acid inhibits the reaction [fisetin results in increased expression of ATF6 protein] (PMID 28181380)
- 1,2-bis(2-aminophenoxy)ethane-N,N,N',N'-tetraacetic acid inhibits the reaction [fisetin results in increased expression of ATF6B protein] (PMID 28181380)
- 1,2-bis(2-aminophenoxy)ethane-N,N,N',N'-tetraacetic acid inhibits the reaction [Diclofenac results in increased activity of BID protein] (PMID 18191430)
- 1,2-bis(2-aminophenoxy)ethane-N,N,N',N'-tetraacetic acid inhibits the reaction [fisetin results in increased expression of CAPN1 protein] (PMID 28181380)
- 1,2-bis(2-aminophenoxy)ethane-N,N,N',N'-tetraacetic acid inhibits the reaction [fisetin results in increased expression of CAPN2 protein] (PMID 28181380)
- 1,2-bis(2-aminophenoxy)ethane-N,N,N',N'-tetraacetic acid inhibits the reaction [fisetin results in increased expression of CASP12 protein] (PMID 28181380)
- 1,2-bis(2-aminophenoxy)ethane-N,N,N',N'-tetraacetic acid inhibits the reaction [fisetin results in increased activity of CASP3 protein] (PMID 28181380)
- 1,2-bis(2-aminophenoxy)ethane-N,N,N',N'-tetraacetic acid inhibits the reaction [Pilocarpine results in increased activity of CASP3 protein] (PMID 19927300)
- 1,2-bis(2-aminophenoxy)ethane-N,N,N',N'-tetraacetic acid inhibits the reaction [fisetin results in increased expression of CASP4 protein] (PMID 28181380)
- 1,2-bis(2-aminophenoxy)ethane-N,N,N',N'-tetraacetic acid inhibits the reaction [2-tert-butylhydroquinone promotes the reaction [CREBBP protein binds to NFE2L2 protein]] (PMID 21443188)
- 1,2-bis(2-aminophenoxy)ethane-N,N,N',N'-tetraacetic acid inhibits the reaction [bisphenol A results in increased localization of CTNNB1 protein] (PMID 38555994)
- 1,2-bis(2-aminophenoxy)ethane-N,N,N',N'-tetraacetic acid inhibits the reaction [fisetin results in increased expression of DDIT3 protein] (PMID 28181380)
- [fisetin co-treated with 1,2-bis(2-aminophenoxy)ethane-N,N,N',N'-tetraacetic acid] results in decreased expression of EIF2AK3 protein (PMID 28181380)
- 1,2-bis(2-aminophenoxy)ethane-N,N,N',N'-tetraacetic acid inhibits the reaction [2-tert-butylhydroquinone promotes the reaction [NFE2L2 protein binds to HMOX1 promoter]] (PMID 21443188)
- 1,2-bis(2-aminophenoxy)ethane-N,N,N',N'-tetraacetic acid inhibits the reaction [2-tert-butylhydroquinone results in increased expression of HMOX1 mRNA] (PMID 21443188)
- 1,2-bis(2-aminophenoxy)ethane-N,N,N',N'-tetraacetic acid inhibits the reaction [Humic Substances results in increased expression of HSP90AA1 protein] (PMID 23836447)
- 1,2-bis(2-aminophenoxy)ethane-N,N,N',N'-tetraacetic acid inhibits the reaction [Humic Substances results in increased expression of HSP90AB1 protein] (PMID 23836447)
- 1,2-bis(2-aminophenoxy)ethane-N,N,N',N'-tetraacetic acid inhibits the reaction [fisetin results in increased expression of HSPA5 protein] (PMID 28181380)
- 1,2-bis(2-aminophenoxy)ethane-N,N,N',N'-tetraacetic acid inhibits the reaction [Toluene 2,4-Diisocyanate results in increased secretion of IL4 protein] (PMID 20371970)
- 1,2-bis(2-aminophenoxy)ethane-N,N,N',N'-tetraacetic acid inhibits the reaction [Pilocarpine results in increased activity of MAPK8 protein] (PMID 19927300)
- 1,2-bis(2-aminophenoxy)ethane-N,N,N',N'-tetraacetic acid inhibits the reaction [Acrolein results in increased expression of MMP9 protein] (PMID 19371603)
- 1,2-bis(2-aminophenoxy)ethane-N,N,N',N'-tetraacetic acid inhibits the reaction [2-tert-butylhydroquinone results in increased activity of NFE2L2 protein] (PMID 21443188)
- 1,2-bis(2-aminophenoxy)ethane-N,N,N',N'-tetraacetic acid inhibits the reaction [Humic Substances results in increased expression of and results in increased phosphorylation of NOS3 protein] (PMID 23836447)
- 1,2-bis(2-aminophenoxy)ethane-N,N,N',N'-tetraacetic acid inhibits the reaction [2,3,5-(triglutathion-S-yl)hydroquinone results in increased activity of PARP1 protein] (PMID 24752504)
- oxophenylarsine inhibits the reaction [1,2-bis(2-aminophenoxy)ethane-N,N,N',N'-tetraacetic acid results in decreased phosphorylation of RPS6KB1 protein] (PMID 16183647)

Effects on cell and tissue processes:
- 1,2-bis(2-aminophenoxy)ethane-N,N,N',N'-tetraacetic acid inhibits the reaction [[DNASE1L3 co-treated with Acetaminophen] results in increased apoptotic DNA fragmentation], in HeLa Cells (PMID 14725611)
- 1,2-bis(2-aminophenoxy)ethane-N,N,N',N'-tetraacetic acid inhibits the reaction [Menthol results in increased calcium-mediated signaling], in HL-60 Cells (PMID 16433031)
- 1,2-bis(2-aminophenoxy)ethane-N,N,N',N'-tetraacetic acid inhibits the reaction [2,3,5-(triglutathion-S-yl)hydroquinone results in increased cell death], in Kidney Tubules, Proximal, Epithelial Cells, Cell Line (PMID 24752504)
- 1,2-bis(2-aminophenoxy)ethane-N,N,N',N'-tetraacetic acid inhibits the reaction [fisetin results in increased cell death], in Tongue, Cell Line, Tumor (PMID 28181380)
- 1,2-bis(2-aminophenoxy)ethane-N,N,N',N'-tetraacetic acid inhibits the reaction [nonivamide results in increased positive regulation of calcium-mediated signaling], in Epithelium, Corneal, Epithelial Cells, Cell Line (PMID 37989449)
- 1,2-bis(2-aminophenoxy)ethane-N,N,N',N'-tetraacetic acid inhibits the reaction [Soot results in increased positive regulation of cytosolic calcium ion concentration], in A549 Cells (PMID 33772346)
- 1,2-bis(2-aminophenoxy)ethane-N,N,N',N'-tetraacetic acid inhibits the reaction [Soot results in increased positive regulation of reactive oxygen species biosynthetic process], in A549 Cells (PMID 33772346)
- 1,2-bis(2-aminophenoxy)ethane-N,N,N',N'-tetraacetic acid inhibits the reaction [[Particulate Matter affects reactive oxygen species metabolic process] which results in increased abundance of Reactive Oxygen Species], in HaCaT Cells (PMID 32922182)
- 1,2-bis(2-aminophenoxy)ethane-N,N,N',N'-tetraacetic acid inhibits the reaction [fisetin affects regulation of mitochondrial membrane potential], in Tongue, Cell Line, Tumor (PMID 28181380)
